CHD9: pathway-derived functional interactions
Reactome functional interaction network. Organism: Homo sapiens.

- CHD9 acts on and is inhibited (-) by [activation, inhibition, shared input] HDAC3, NCOR1, NCOR2.
- CHD9 acts on and is inhibited (-) by [activation, inhibition] AHRR, GPS2, MTF1, NR1D1, NR1H2, NR1H3, NR1H4, RXRB.
- CHD9 is acted on by [expression control] CTCF.
- CHD9 is functionally linked, without direction, to [same complex, shared input] PPARA.
- CHD9 is functionally linked, without direction, to [same reaction] AHR, BMAL1, CCNC, CDK19, CDK8, CLOCK, CREBBP, EP300, ESRRA, FAM120B, HELZ2, MED1, MED10, MED11, MED12, MED13, MED13L, MED14, MED15, MED16, MED17, MED18, MED19, MED20, MED21, MED22, MED23, MED24, MED25, MED26, MED27, MED28, MED29, MED30, MED31, MED4, MED6, MED7, MED8, MED9, NCOA3, NFYA, NFYB, NFYC, NPAS2, NRF1, PPARG, PPARGC1A, PPARGC1B, RORA, SP1, SREBF1, SREBF2, THRAP3.
- CHD9 is functionally linked, without direction, to [shared input] FABP1, SIN3A, SIN3B.
- CHD9 is inhibited by (-) [inhibition, same complex, same reaction, shared input] RXRA.
- CHD9 is inhibited by (-) [inhibition, same complex, shared input] TBL1X, TBL1XR1.
- CHD9 is inhibited by (-) [inhibition, same reaction] NCOA1, NCOA2.
- CHD9 is inhibited by (-) [inhibition] ARNT, ARNT2.